DCAF7 (DDB1 and CUL4 associated factor 7)
Signalling relations curated in SPIKE. Organism: Homo sapiens.

Interacts with: YWHAG [PMID 15324660]; DYRK1B (IP) [PMID 16189514]; MAP3K1 (Y2H) [PMID 14743216, 17145710]; SFN [PMID 15778465]